A biosynthetic gene cluster
Organism: Bacillus pumilus B4107 (NCBI taxon 1408)
Biosynthetic class: ribosomal, RiPP (RiPP type Head-to-tail cyclized peptide; peptidases pumB; precursor peptide pumA, core LAKEFGIPGSVAAVVLNVVEAGGAVTTIVSILTAVGSGGLSLIAAAGKETIRQYLKNEIKKKGRKAVIAW)
Locus: AMDH01000012, positions 383180-387074. Evidence linking the locus to the compound: In vitro expression [doi:10.1099/mgen.0.000134, doi:10.3390/ijms25042020]
Annotation: completeness complete, quality high, entry retired (validation failed).

Annotated genes
- pumA (RI02_RS11585): precursor peptide
- pumB (RI02_RS11590): httB containing
- pumC (RI02_RS11595): SpoIIM (stage II sporulation protein M) membrane protein
- pumC1 (RI02_RS11600): transport-related protein
- pumD (RI02_RS11605): transport-related protein
- pumB: protease
- pumA: precursor

References: doi:10.1099/mgen.0.000134, doi:10.3390/ijms25042020

This cluster makes Pumilarin (MIBiG BGC0003128).

Compounds
- Pumilarin: C323H545N87O90, 7083.0740 Da; class Macrocyclic; SMILES [H][C@](CC(C)C)(C(N[C@@](C)(C(N[C@@](CCCCN)(C(N[C@@](CCC(O)=O)(C(N[C@@](Cc1ccccc1)(C(NCC(N[C@@]([C@](CC)(C)[H])(C(N2[C@@](CCC2)(C(NCC(N[C@@](CO)(C(N[C@@](C(C)C)(C(N[C@@](C)(C(N[C@@](C)(C(N[C@@](C(C)C)(C(N[C@@](C(C)C)(C(N[C@@](CC(C)C)(C(N[C@@](CC(N)=O)(C(N[C@@](C(C)C)(C(N[C@@](C(C)C)(C(N[C@@](CCC(O)=O)(C(N[C@@](C)(C(NCC(NCC(N[C@@](C)(C(N[C@@](C(C)C)(C(N[C@@]([C@](O)(C)[H])(C(N[C@@]([C@](O)(C)[H])(C(N[C@@]([C@](CC)(C)[H])(C(N[C@@](C(C)C)(C(N[C@@](CO)(C(N[C@@]([C@](CC)(C)[H])(C(N[C@@](CC(C)C)(C(N[C@@]([C@](O)(C)[H])(C(N[C@@](C)(C(N[C@@](C(C)C)(C(NCC(N[C@@](CO)(C(NCC(NCC(N[C@@](CC(C)C)(C(N[C@@](CO)(C(N[C@@](CC(C)C)(C(N[C@@]([C@](CC)(C)[H])(C(N[C@@](C)(C(N[C@@](C)(C(N[C@@](C)(C(NCC(N[C@@](CCCCN)(C(N[C@@](CCC(O)=O)(C(N[C@@]([C@](O)(C)[H])(C(N[C@@]([C@](CC)(C)[H])(C(N[C@@](CCCNC(N)=N)(C(N[C@@](CCC(N)=O)(C(N[C@@](Cc3ccc(O)cc3)(C(N[C@@](CC(C)C)(C(N[C@@](CCCCN)(C(N[C@@](CC(N)=O)(C(N[C@@](CCC(O)=O)(C(N[C@@]([C@](CC)(C)[H])(C(N[C@@](CCCCN)(C(N[C@@](CCCCN)(C(N[C@@](CCCCN)(C(NCC(N[C@@](CCCNC(N)=N)(C(N[C@@](CCCCN)(C(N[C@@](C)(C(N[C@@](C(C)C)(C(N[C@@]([C@](CC)(C)[H])(C(N[C@@](C)(C(N[C@@](CC4=CNC5=C4C=CC=C5)6[H])=O)[H])=O)[H])=O)[H])=O)[H])=O)[H])=O)[H])=O)=O)[H])=O)[H])=O)[H])=O)[H])=O)[H])=O)[H])=O)[H])=O)[H])=O)[H])=O)[H])=O)[H])=O)[H])=O)[H])=O)[H])=O)[H])=O)=O)[H])=O)[H])=O)[H])=O)[H])=O)[H])=O)[H])=O)[H])=O)=O)=O)[H])=O)=O)[H])=O)[H])=O)[H])=O)[H])=O)[H])=O)[H])=O)[H])=O)[H])=O)[H])=O)[H])=O)[H])=O)[H])=O)=O)=O)[H])=O)[H])=O)[H])=O)[H])=O)[H])=O)[H])=O)[H])=O)[H])=O)[H])=O)[H])=O)[H])=O)[H])=O)=O)[H])=O)[H])=O)=O)[H])=O)[H])=O)[H])=O)[H])=O)NC6=O; bioactivity: anti-Gram-positive at 2.9 µg/mL; structure evidence: MS/MS [doi:10.1099/mgen.0.000134, doi:10.3390/ijms25042020]